(-)-trans-carveol dehydrogenase
Rhea reaction RHEA:25844

Enzyme classification: EC 1.1.1.n4, (-)-trans-carveol dehydrogenase
Equation: (1S,5R)-carveol + NAD(+) = (R)-carvone + NADH + H(+)
Participants:
- (1S,5R)-carveol [(−)-trans-carveol]: CHEBI:15389; formula C10H16O, charge 0; SMILES C=C(C)[C@@H]1CC=C(C)[C@@H](O)C1
- NAD(+) [NAD(1−)]: CHEBI:57540; formula C21H26N7O14P2, charge -1; SMILES NC(=O)c1ccc[n+]([C@@H]2O[C@H](COP(=O)([O-])OP(=O)([O-])OC[C@H]3O[C@@H](n4cnc5c(N)ncnc54)[C@H](O)[C@@H]3O)[C@@H](O)[C@H]2O)c1
- (R)-carvone [(−)-carvone]: CHEBI:15400; formula C10H14O, charge 0; SMILES C=C(C)[C@@H]1CC=C(C)C(=O)C1
- NADH [NADH(2−)]: CHEBI:57945; formula C21H27N7O14P2, charge -2; SMILES NC(=O)C1=CN([C@@H]2O[C@H](COP(=O)([O-])OP(=O)([O-])OC[C@H]3O[C@@H](n4cnc5c(N)ncnc54)[C@H](O)[C@@H]3O)[C@@H](O)[C@H]2O)C=CC1
- H(+) [hydron]: CHEBI:15378; formula H, charge 1; SMILES [H+]
Reaction SMILES (left to right): C=C(C)[C@@H]1CC=C(C)[C@@H](O)C1.NC(=O)C1=CC=C[N+]([C@@H]2O[C@H](COP(=O)([O-])OP(=O)([O-])OC[C@H]3O[C@@H](N4C=NC5=C4N=CN=C5N)[C@H](O)[C@@H]3O)[C@@H](O)[C@H]2O)=C1>>C=C(C)[C@@H]1CC=C(C)C(=O)C1.NC(=O)C1=CN([C@@H]2O[C@H](COP(=O)([O-])OP(=O)([O-])OC[C@H]3O[C@@H](N4C=NC5=C4N=CN=C5N)[C@H](O)[C@@H]3O)[C@@H](O)[C@H]2O)C=CC1.[H+]
Status: approved, chemically balanced.
Cross-references: MetaCyc RXN-14151

Enzymes curated in Swiss-Prot (1 proteins, 1 organisms):
- Rhodococcus erythropolis (Arthrobacter picolinophilus): limC, (-)-trans-carveol dehydrogenase (Q9RA05; experimental; PMID:10473585)

Literature: PMID:10473585
